Reaction: NAD+ + 3alpha,7alpha,24-Trihydroxy-5beta-cholestanoyl-CoA <-> NADH + H+ + 3alpha,7alpha-Dihydroxy-5beta-24-oxocholestanoyl-CoA (SABIO-RK)